MNXR189163: R03943

Reaction: S-adenosyl-L-homocysteine + hordenine + H(+) = S-adenosyl-L-methionine + N-methyltyramine
Mass and charge balanced.
Compounds:
- S-adenosyl-L-homocysteine (MNXM1102167; chebi:57856), C14H20N6O5S, charge 0, SMILES NC1=NC=NC2=C1N=CN2[C@@H]1O[C@H](CSCC[C@H]([NH3+])C(=O)[O-])[C@@H](O)[C@H]1O
- hordenine (MNXM11832; chebi:231770), C10H16NO, charge 1, SMILES C[NH+](C)CCC1=CC=C(O)C=C1
- H(+) (MNXM1; mnx:PROTON), H, charge 1, SMILES [H+]
- S-adenosyl-L-methionine (MNXM1363767; chebi:59789), C15H23N6O5S, charge 1, SMILES C[S+](CC[C@H]([NH3+])C(=O)[O-])C[C@H]1O[C@@H](N2C=NC3=C2N=CN=C3N)[C@H](O)[C@@H]1O
- N-methyltyramine (MNXM3670; chebi:58155), C9H14NO, charge 1, SMILES C[NH2+]CCC1=CC=C(O)C=C1
EC numbers: 2.1.1.-

The same reaction in each source database:
- BiGG OMP: S-Adenosyl-L-homocysteine + Hordenine = S-Adenosyl-L-methionine + N-methyltyraminium
- KEGG R03943: N-Methyltyramine + S-Adenosyl-L-methionine <=> Hordenine + S-Adenosyl-L-homocysteine
- Rhea 80991: N-methyltyramine + S-adenosyl-L-methionine = hordenine + S-adenosyl-L-homocysteine + H(+)
- ModelSEED rxn02771 (R03943): S-Adenosyl-L-methionine + N-Methyltyramine = S-Adenosyl-homocysteine + H+ + Hordenine
- VMH HMR_6802: S-Adenosyl-L-methionine + N-methyltyraminium => h + S-Adenosyl-L-homocysteine + Hordenine
